Organism: Shewanella sp MR-4
Source: RegPrecise 3
Regulator type: Transcription factor
Regulation mode: activator (repressor)
Size: 1 genes in 1 operons
Method: comparative genomics reconstruction; positions are relative to the first gene's start codon

Regulated operons:
Operon putA
  Site: ATTGTATACAAA at -78 (score 5.4)
  putA (Shewmr4_3122): Proline dehydrogenase (EC 1.5.99.8) (Proline oxidase) / Delta-1-pyrroline-5-carboxylate dehydrogenase (EC 1.5.1.12)

Regulon: HypR regulon
Biological process: Proline and 4-hydrohyproline utilization
Effector: Proline; 4-hydroxyproline
Regulator family: GntR/Others
Regulator locus tag: Shewmr4_1521
Regulog: HypR - Shewanellaceae
